A drug

[Properties]
  Formula: C11H12N3O. CH3SO4
  Exact mass: 313.0732
  Mol weight: 313.33

[Efficacy]
  Antihypotensive, Noradrenaline reuptake inhibitor

[Targets]
  SLC6A2 (NAT1)

[Pathways of the targets]
  Synaptic vesicle cycle (hsa04721)

[Class]
  Cardiovascular agent
  DG01703  Cardiotonic

Name of this drug: Amezinium metilsulfate (JAN)
KEGG drug D01304
Also called: Risumic (TN)

[Classification]
  Anatomical Therapeutic Chemical (ATC) classification > C CARDIOVASCULAR SYSTEM > C01 CARDIAC THERAPY > C01C CARDIAC STIMULANTS EXCL. CARDIAC GLYCOSIDES > C01CA Adrenergic and dopaminergic agents > C01CA25 Amezinium metilsulfate
  Therapeutic category of drugs in Japan > 2  Agents affecting individual organs > 21  Cardiovascular agents > 219  Miscellaneous > 2190  Miscellaneous
  Drug groups > Cardiovascular agent > DG01703  Cardiotonic
  Target-based classification of drugs > Transporters > Solute carrier family > SLC6 > SLC6A2 (NAT1)

[Comment]
  Pyridazine derivative
  Therapeutic category: 2190
  ATC code: C01CA25
  Product: D01304<JP>

[Cross-references]
  CAS: 30578-37-1
  PubChem: 7848367
  LigandBox: D01304
  NIKKAJI: J290.436E
